Target: FOS
Organism: Homo sapiens
Identifier: P01100
Protein name: Protein c-Fos

Regulation collected from pathway and interaction resources:
- JUN (Transcription factor Jun) activates FOS [BioGRID, CancerCellMap, Cui2007, DIP, HINT, HPRD, InnateDB, IntAct, KEGG, Lit-BM-17, Macrophage, NetPath, SPIKE, Wang; PMID 11053448, 15718494, 16008525, 17440114, 18848838, 22719067, 22940826, 34671206, 7816143, 10779323, 9732876, 18172215, 10488148, 11090181, 15319445, 15994313, 16714286, 16928824, 18619508, 18641343, 20102225, 20195357, 21199371, 21675959, 23602568, 24029232, 25132599, 26496610, 31182485, 33961781, 8380166, 8440710, 8617242, 8816797, 8816798, 9160889, 9510247, 9872330, 15867431, 16055710, 1631061, 16511568, 9346889, 18535250, 20511396, 20936779, 23661758, 31515488, 11431474, 20410304, 20498278, 25609649, 26186194, 8397339]
- MAPK1 (Mitogen-activated protein kinase 1) activates FOS [ACSN, Cui2007, ELM, HPRD, HPRD-phos, KEGG, KEGG-MEDICUS, Kinexus, NCI-PID, PhosphoNetworks, PhosphoPoint, PhosphoSite, SIGNOR, TCRcuration, Wang, dbPTM, iPTMnet, phosphoELM; PMID 11274345, 12697810, 12738796, 15187187, 15547943, 16393692, 17052211, 17255949, 17439715, 18039929, 18775330, 19541618, 19565474, 20506250, 8226933, 8388392, 8545107, 9604935, 12134156, 21098038, 12972619, 18452278, 20068231, 7816602, 8248197, 16055710, 15084594, 17722974, 23109003, 7588633]
- MAPK3 (Mitogen-activated protein kinase 3) activates FOS [ACSN, BEL-Large-Corpus, ELM, HPRD, KEGG-MEDICUS, Kinexus, NCI-PID, PhosphoNetworks, PhosphoSite, SIGNOR, TCRcuration, Wang, dbPTM, iPTMnet, phosphoELM; PMID 11274345, 12697810, 12738796, 15187187, 15547943, 16393692, 17052211, 17255949, 17439715, 18039929, 18775330, 19541618, 19565474, 20506250, 8226933, 8388392, 8545107, 9604935, 12134156, 21098038, 12972619, 7816602, 16055710, 17018293, 26725323, 15084594, 17722974, 23109003, 7588633]
- MAPK4 (Mitogen-activated protein kinase 4) acts on FOS [ACSN, HPRD, PhosphoSite, phosphoELM; PMID 11274345, 12697810, 12738796, 15187187, 15547943, 16393692, 17052211, 17255949, 17439715, 18039929, 19541618, 19565474, 20506250, 8545107]
- MAPK6 (Mitogen-activated protein kinase 6) acts on FOS [ACSN, HPRD, PhosphoSite, phosphoELM; PMID 11274345, 12697810, 12738796, 15187187, 15547943, 16393692, 17052211, 17255949, 17439715, 18039929, 19541618, 19565474, 20506250, 8545107]
- RPS6KA1 (Ribosomal protein S6 kinase alpha-1) activates FOS [ACSN, HPRD, HPRD-phos, PhosphoPoint, PhosphoSite, SIGNOR, SignaLink3, iPTMnet, phosphoELM; PMID 15187187, 15239952, 16286006, 16393692, 21233202, 1545828, 18452278, 20068231, 8248197, 9920881, 16055710, 18988627, 23331499, 7601337]
- RPS6KA3 (Ribosomal protein S6 kinase alpha-3) activates FOS [ACSN, Cui2007, HPRD, Kinexus, NetworKIN, PhosphoNetworks, PhosphoPoint, PhosphoSite, REACH, Wang, phosphoELM; PMID 15187187, 15239952, 16286006, 16393692, 21233202, 12134156, 1545828, 15719069, 17570479, 8248197, 9920881, 23936765]
- RPS6KA4 (Ribosomal protein S6 kinase alpha-4) activates FOS [ACSN, HPRD, PhosphoPoint, PhosphoSite, SIGNOR, SPIKE, SignaLink3, iPTMnet, phosphoELM; PMID 15187187, 15239952, 16286006, 16393692, 21233202, 9792677, 16055710, 22187936, 8248197, 23331499]
- RPS6KA2 (Ribosomal protein S6 kinase alpha-2) acts on FOS [ACSN, HPRD, PhosphoPoint, PhosphoSite, phosphoELM; PMID 15187187, 15239952, 16286006, 16393692, 21233202, 1545828, 8248197, 9920881, 11585927]
- NFATC2 (Nuclear factor of activated T-cells, cytoplasmic 2) acts on FOS [ACSN, HINT, NetPath, Wang; PMID 11030334, 11402342, 15657420, 18078995, 18299389, 18172215, 9510247, 8397339]
- PRKACA (cAMP-dependent protein kinase catalytic subunit alpha) activates FOS [HPRD, HPRD-phos, KEGG, PhosphoPoint, PhosphoSite, SIGNOR, iPTMnet, phosphoELM; PMID 1545828, 18452278, 20068231, 8248197, 9920881]
- RPS6KA5 (Ribosomal protein S6 kinase alpha-5) acts on FOS [ACSN, HPRD, PhosphoSite, phosphoELM; PMID 15187187, 15239952, 16286006, 16393692, 21233202]
- RPS6KA6 (Ribosomal protein S6 kinase alpha-6) acts on FOS [ACSN, HPRD, PhosphoSite, phosphoELM; PMID 15187187, 15239952, 16286006, 16393692, 21233202]
- UBE2I (SUMO-conjugating enzyme UBC9) inhibits FOS [BioGRID, HINT, SIGNOR; PMID 16236267, 16055710, 17709345, 16055711]
- NCOA1 (Nuclear receptor coactivator 1) activates FOS [HINT, HPRD, KEGG, Lit-BM-17; PMID 10847592, 18511550, 9642216]
- RELA (Transcription factor p65) activates FOS [HINT, HPRD, SPIKE, Wang; PMID 10488148, 18172215, 16189514]
- SMAD4 (SMAD family member 4) activates FOS [CancerCellMap, NetPath, SignaLink3, Wang; PMID 9732876, 10942775, 23331499]
- CSNK2A2 (Casein kinase II subunit alpha') acts on FOS [HPRD, PhosphoPoint, SPIKE; PMID 9685505, 16189514]
- ELAVL1 (ELAV-like protein 1) activates FOS [SPIKE; PMID 12963828, 18519672]
- EPHB2 (Ephrin type-B receptor 2) activates FOS [HPRD, KEGG, PhosphoPoint; PMID 12972619, 7816602]
- SRC (Proto-oncogene tyrosine-protein kinase Src) activates FOS [KEGG, PhosphoSite; PMID 17160021, 22105363]
- TAF1 (Transcription initiation factor TFIID subunit 1) acts on FOS [HPRD, PhosphoPoint, SPIKE; PMID 8065335, 16713569]
- APEX1 (DNA repair nuclease/redox regulator APEX1) activates FOS [SPIKE; PMID 19180539]
- COPS5 (COP9 signalosome complex subunit 5) activates FOS [SPIKE; PMID 19180539]
- CSDE1 (Cold shock domain-containing protein E1) inhibits FOS [SIGNOR; PMID 15314026]
- CSNK2A1 (Casein kinase II subunit alpha) acts on FOS [HPRD, Lit-BM-17, PhosphoPoint; PMID 9685505]
- EGFR (Epidermal growth factor receptor) acts on FOS [BioGRID, PhosphoPoint; PMID 31444232]
- ELK1 (ETS domain-containing protein Elk-1) activates FOS [Cui2007, HPRD, Wang; PMID 7540136]
- ELK4 (ETS domain-containing protein Elk-4) activates FOS [HPRD, Wang; PMID 7540136]
- FOXL2 (Forkhead box protein L2) activates FOS [SPIKE; PMID 17360647]
- FOXM1 (Forkhead box protein M1) activates FOS [SPIKE, Wang; PMID 16965535]
- IKBKB (Inhibitor of nuclear factor kappa-B kinase subunit beta) acts on FOS [PhosphoSite, iPTMnet; PMID 19285436]
- MAP2K2 (Dual specificity mitogen-activated protein kinase kinase 2) acts on FOS [PhosphoSite; PMID 12972619]
- MAP3K7 (Mitogen-activated protein kinase kinase kinase 7) acts on FOS [HPRD, PhosphoPoint; PMID 11397816]
- MAPK14 (Mitogen-activated protein kinase 14) activates FOS [KEGG, KEGG-MEDICUS, SPIKE, Wang; PMID 18253836]
- MAPK7 (Mitogen-activated protein kinase 7) acts on FOS [HPRD, PhosphoSite, Sparser, iPTMnet, phosphoELM; PMID 17018293]
- MAPK9 (Mitogen-activated protein kinase 9) activates (majority of sources) or inhibits FOS [Cui2007, HPRD, KEGG-MEDICUS, NetworKIN, PhosphoSite, Wang, phosphoELM; PMID 17570479]
- NFKB1 (Nuclear factor NF-kappa-B p105 subunit) activates FOS [HPRD, Wang; PMID 9468519]
- PRKCA (Protein kinase C alpha type) activates FOS [KEGG, NetworKIN; PMID 17570479]
- SAE1+UBA2 complex inhibits FOS [SIGNOR; PMID 16055711]
- USF2 (Upstream stimulatory factor 2) activates FOS [HPRD, Wang; PMID 1589769]
- Signalling regulators without a cited paper, each activates FOS: ADCYAP1, BTK, CD247, CD3D, CD3E, CD3G, CD4, ERBB2, ERBB3, FGF1, FGF10, FGF11, FGF12, FGF13, FGF14, FGF16, FGF17, FGF18, FGF19, FGF2, FGF20, FGF21, FGF22, FGF23, FGF3, FGF4, FGF5, FGF6, FGF7, FGF8, FGF9, FGFR1, FGFR2, FGFR3, FGFR4, HLA-DRA, HLA-DRB1, HNRNPR, IL12A, IL12B, IL12RB1, IL12RB2, ILK, JAK2, LPAR1, LPAR2, LPAR3, MRTFA, NKD1, RHOA, SDC2, SRF, STAT5A, STAT5B, TGFA, TNFRSF11A, TNFSF11, TYK2 [Wang]; AKT1, AKT2, AKT3 [KEGG-MEDICUS]; CREB1, KCNIP3, MAP2K1 [Cui2007, Wang]; MAPK10 [HPRD, KEGG-MEDICUS, PhosphoSite, Wang, phosphoELM]; MAPK11, MAPK12, MAPK13 [KEGG-MEDICUS, Wang]; MAPK8 [Cui2007, HPRD, KEGG, KEGG-MEDICUS, PhosphoSite, Wang, phosphoELM]; RPS6KB1 [KEGG]
- Signalling regulators without a cited paper, each inhibits FOS: FCER1A, FCER1G, HOXA7, IRF9, LYN, MS4A2, NOTCH1, PPP3CA, PPP3CB, PPP3R1, SMARCB1, SYK, VDR [Wang]; ITGA1 [Cui2007, Wang]
- Signalling regulators without a cited paper, each acts on FOS: MAPK15, NLK, RSKR [HPRD, PhosphoSite, phosphoELM]; NTRK3 [PhosphoPoint]
- FOS (Protein c-Fos) represses transcription of FOS [ExTRI, FANTOM4, PAZAR, TRRUST, DoRothEA confidence A; PMID 10050039, 10082538, 10319324, 10381381, 10891373, 11145955, 11389180, 11557580, 11701448, 11850800, 11950097, 12137955, 12506135, 12510024, 12658630, 1431315, 15123357, 16242410, 1668889, 16785536, 17182846, 1722028, 1822246, 18502516, 18557893, 18725523, 18757399, 1900040, 1903195, 1915270, 19196971, 1922053, 1944274, 19581295, 20682780, 2104799, 2110922, 2119495, 21655091, 21692876, 21914770, 21920361, 23562910, 24220339, 2498646, 2498806, 2511006, 2513130, 2850250, 3355549, 7857636, 7935406, 7942278, 8031467, 8114761, 8230424, 8348687, 8468462, 8589450, 8593588, 8681975, 8793851, 8810350, 8816505, 8846788, 8874187, 8890955, 8939609, 8970980, 9000503, 9019156, 9159206, 9368758, 9413158, 9452499, 9515031, 9813041, 9822695, 9858538]
- SRF (Serum response factor) induces transcription of FOS [DoRothEA-A, ENCODE-proximal, ExTRI, FANTOM4, GEREDB, HTRI, HTRIdb, JASPAR, KEGG, KEGG-MEDICUS, NTNU.Curated, PAZAR, ReMap, TRRUST, DoRothEA confidence A; PMID 10319327, 10330504, 10369679, 10642500, 10742173, 10777594, 10961986, 11846562, 11862715, 12231642, 12242287, 12760745, 14693367, 1630900, 17182846, 17938209, 18557893, 1902475, 19173292, 19581295, 2104799, 2200737, 2493627, 2511007, 7588632, 7854423, 7910456, 8007980, 8164681, 8262053, 8413226, 8423791, 8764983, 8864058, 8986626, 9032300, 9111305, 9271374, 9315625, 9349499, 9545312, 9571041, 9690619, 9734357]
- FOSB+JUN complex induces transcription of FOS [DoRothEA-A, ExTRI, GEREDB, NTNU.Curated, TRRUST; PMID 10521486, 10858536, 12231642, 12392213, 12760745, 14561487, 15467742, 1648531, 1900040, 1944274, 2166830, 23393128, 2498646, 2498806, 2513130, 2548844, 7651619, 7929053, 7942278, 7999013, 8016110, 8083958, 8597534, 8617996, 8642652, 8874187, 8934539, 8939609, 9217081, 9315102, 9571041, 9822695]
- FOSB+JUNB complex induces transcription of FOS [DoRothEA-A, ExTRI, GEREDB, NTNU.Curated, TRRUST; PMID 10521486, 10858536, 12231642, 12392213, 12760745, 14561487, 15467742, 1648531, 1900040, 1944274, 2166830, 23393128, 2498646, 2498806, 2513130, 2548844, 7651619, 7929053, 7942278, 7999013, 8016110, 8083958, 8597534, 8617996, 8642652, 8874187, 8934539, 8939609, 9217081, 9315102, 9571041, 9822695]
- FOSB+JUND complex induces transcription of FOS [DoRothEA-A, ExTRI, GEREDB, NTNU.Curated, TRRUST; PMID 10521486, 10858536, 12231642, 12392213, 12760745, 14561487, 15467742, 1648531, 1900040, 1944274, 2166830, 23393128, 2498646, 2498806, 2513130, 2548844, 7651619, 7929053, 7942278, 7999013, 8016110, 8083958, 8597534, 8617996, 8642652, 8874187, 8934539, 8939609, 9217081, 9315102, 9571041, 9822695]
- FOSL1+JUN complex induces transcription of FOS [DoRothEA-A, ExTRI, GEREDB, NTNU.Curated, TRRUST; PMID 10521486, 10858536, 12231642, 12392213, 12760745, 14561487, 15467742, 1648531, 1900040, 1944274, 2166830, 23393128, 2498646, 2498806, 2513130, 2548844, 7651619, 7929053, 7942278, 7999013, 8016110, 8083958, 8597534, 8617996, 8642652, 8874187, 8934539, 8939609, 9217081, 9315102, 9571041, 9822695]
- FOSL1+JUNB complex induces transcription of FOS [DoRothEA-A, ExTRI, GEREDB, NTNU.Curated, TRRUST; PMID 10521486, 10858536, 12231642, 12392213, 12760745, 14561487, 15467742, 1648531, 1900040, 1944274, 2166830, 23393128, 2498646, 2498806, 2513130, 2548844, 7651619, 7929053, 7942278, 7999013, 8016110, 8083958, 8597534, 8617996, 8642652, 8874187, 8934539, 8939609, 9217081, 9315102, 9571041, 9822695]
- FOSL1+JUND complex induces transcription of FOS [DoRothEA-A, ExTRI, GEREDB, NTNU.Curated, TRRUST; PMID 10521486, 10858536, 12231642, 12392213, 12760745, 14561487, 15467742, 1648531, 1900040, 1944274, 2166830, 23393128, 2498646, 2498806, 2513130, 2548844, 7651619, 7929053, 7942278, 7999013, 8016110, 8083958, 8597534, 8617996, 8642652, 8874187, 8934539, 8939609, 9217081, 9315102, 9571041, 9822695]
- FOSL2+JUN complex induces transcription of FOS [DoRothEA-A, ExTRI, GEREDB, NTNU.Curated, TRRUST; PMID 10521486, 10858536, 12231642, 12392213, 12760745, 14561487, 15467742, 1648531, 1900040, 1944274, 2166830, 23393128, 2498646, 2498806, 2513130, 2548844, 7651619, 7929053, 7942278, 7999013, 8016110, 8083958, 8597534, 8617996, 8642652, 8874187, 8934539, 8939609, 9217081, 9315102, 9571041, 9822695]
- FOSL2+JUNB complex induces transcription of FOS [DoRothEA-A, ExTRI, GEREDB, NTNU.Curated, TRRUST; PMID 10521486, 10858536, 12231642, 12392213, 12760745, 14561487, 15467742, 1648531, 1900040, 1944274, 2166830, 23393128, 2498646, 2498806, 2513130, 2548844, 7651619, 7929053, 7942278, 7999013, 8016110, 8083958, 8597534, 8617996, 8642652, 8874187, 8934539, 8939609, 9217081, 9315102, 9571041, 9822695]
- FOSL2+JUND complex induces transcription of FOS [DoRothEA-A, ExTRI, GEREDB, NTNU.Curated, TRRUST; PMID 10521486, 10858536, 12231642, 12392213, 12760745, 14561487, 15467742, 1648531, 1900040, 1944274, 2166830, 23393128, 2498646, 2498806, 2513130, 2548844, 7651619, 7929053, 7942278, 7999013, 8016110, 8083958, 8597534, 8617996, 8642652, 8874187, 8934539, 8939609, 9217081, 9315102, 9571041, 9822695]
- FOS+JUN complex induces transcription of FOS [DoRothEA-A, ExTRI, GEREDB, NTNU.Curated, TRRUST; PMID 10521486, 10858536, 12231642, 12392213, 12760745, 14561487, 15467742, 1648531, 1900040, 1944274, 2166830, 23393128, 2498646, 2498806, 2513130, 2548844, 7651619, 7929053, 7942278, 7999013, 8016110, 8083958, 8597534, 8617996, 8642652, 8874187, 8934539, 8939609, 9217081, 9315102, 9571041, 9822695]
- FOS+JUNB complex induces transcription of FOS [DoRothEA-A, ExTRI, GEREDB, NTNU.Curated, TRRUST; PMID 10521486, 10858536, 12231642, 12392213, 12760745, 14561487, 15467742, 1648531, 1900040, 1944274, 2166830, 23393128, 2498646, 2498806, 2513130, 2548844, 7651619, 7929053, 7942278, 7999013, 8016110, 8083958, 8597534, 8617996, 8642652, 8874187, 8934539, 8939609, 9217081, 9315102, 9571041, 9822695]
- FOS+JUND complex induces transcription of FOS [DoRothEA-A, ExTRI, GEREDB, NTNU.Curated, TRRUST; PMID 10521486, 10858536, 12231642, 12392213, 12760745, 14561487, 15467742, 1648531, 1900040, 1944274, 2166830, 23393128, 2498646, 2498806, 2513130, 2548844, 7651619, 7929053, 7942278, 7999013, 8016110, 8083958, 8597534, 8617996, 8642652, 8874187, 8934539, 8939609, 9217081, 9315102, 9571041, 9822695]
- JUN complex induces transcription of FOS [DoRothEA-A, ExTRI, GEREDB, NTNU.Curated, TRRUST; PMID 10521486, 10858536, 12231642, 12392213, 12760745, 14561487, 15467742, 1648531, 1900040, 1944274, 2166830, 23393128, 2498646, 2498806, 2513130, 2548844, 7651619, 7929053, 7942278, 7999013, 8016110, 8083958, 8597534, 8617996, 8642652, 8874187, 8934539, 8939609, 9217081, 9315102, 9571041, 9822695]
- JUNB complex induces transcription of FOS [DoRothEA-A, ExTRI, GEREDB, NTNU.Curated, TRRUST; PMID 10521486, 10858536, 12231642, 12392213, 12760745, 14561487, 15467742, 1648531, 1900040, 1944274, 2166830, 23393128, 2498646, 2498806, 2513130, 2548844, 7651619, 7929053, 7942278, 7999013, 8016110, 8083958, 8597534, 8617996, 8642652, 8874187, 8934539, 8939609, 9217081, 9315102, 9571041, 9822695]
- JUNB+JUND complex induces transcription of FOS [DoRothEA-A, ExTRI, GEREDB, NTNU.Curated, TRRUST; PMID 10521486, 10858536, 12231642, 12392213, 12760745, 14561487, 15467742, 1648531, 1900040, 1944274, 2166830, 23393128, 2498646, 2498806, 2513130, 2548844, 7651619, 7929053, 7942278, 7999013, 8016110, 8083958, 8597534, 8617996, 8642652, 8874187, 8934539, 8939609, 9217081, 9315102, 9571041, 9822695]
- JUND complex induces transcription of FOS [DoRothEA-A, ExTRI, GEREDB, NTNU.Curated, TRRUST; PMID 10521486, 10858536, 12231642, 12392213, 12760745, 14561487, 15467742, 1648531, 1900040, 1944274, 2166830, 23393128, 2498646, 2498806, 2513130, 2548844, 7651619, 7929053, 7942278, 7999013, 8016110, 8083958, 8597534, 8617996, 8642652, 8874187, 8934539, 8939609, 9217081, 9315102, 9571041, 9822695]
- JUN+JUNB complex induces transcription of FOS [DoRothEA-A, ExTRI, GEREDB, NTNU.Curated, TRRUST; PMID 10521486, 10858536, 12231642, 12392213, 12760745, 14561487, 15467742, 1648531, 1900040, 1944274, 2166830, 23393128, 2498646, 2498806, 2513130, 2548844, 7651619, 7929053, 7942278, 7999013, 8016110, 8083958, 8597534, 8617996, 8642652, 8874187, 8934539, 8939609, 9217081, 9315102, 9571041, 9822695]
- JUN+JUND complex induces transcription of FOS [DoRothEA-A, ExTRI, GEREDB, NTNU.Curated, TRRUST; PMID 10521486, 10858536, 12231642, 12392213, 12760745, 14561487, 15467742, 1648531, 1900040, 1944274, 2166830, 23393128, 2498646, 2498806, 2513130, 2548844, 7651619, 7929053, 7942278, 7999013, 8016110, 8083958, 8597534, 8617996, 8642652, 8874187, 8934539, 8939609, 9217081, 9315102, 9571041, 9822695]
- ELK1 (ETS domain-containing protein Elk-1) induces transcription of FOS [DoRothEA-reviews, ExTRI, FANTOM4, KEGG, NTNU.Curated, ReMap, RegNetwork, TRED, TRRUST, DoRothEA confidence A; PMID 11313879, 11557580, 11846562, 11850800, 12054430, 12231642, 15607527, 15746191, 16337472, 18374651, 18434015, 18557893, 19581295, 20682780, 20694674, 21655091, 21914770, 7890710, 7958835, 8007980, 8164681, 8548291, 8764983, 8846788, 8986626, 9111305, 9142901, 9315625, 9885561]
- JUN (Transcription factor Jun) induces transcription of FOS [ARACNe-GTEx, DoRothEA-A, ExTRI, GEREDB, NTNU.Curated, PAZAR, RegNetwork, TRED, DoRothEA confidence A; PMID 10521486, 10858536, 11950097, 12231642, 12392213, 12760745, 1380150, 14561487, 14684847, 15467742, 1900040, 19255142, 1944274, 23562910, 2498806, 2511006, 2513130, 8597411, 8617996, 8934539, 9217081, 9571041, 9819441, 9867253]
- CREB1 (Cyclic AMP-responsive element-binding protein 1) induces transcription of FOS [DoRothEA-A, ExTRI, FANTOM4, GEREDB, KEGG, NTNU.Curated, PAZAR, Pavlidis2021, RegNetwork, SIGNOR, TRED, TRRUST, DoRothEA confidence A; PMID 11739600, 12137955, 12231642, 12432566, 12760745, 12773552, 15607527, 16785536, 17668895, 18172855, 18180320, 1840296, 18502516, 20551291, 7494244, 7769693, 9118940, 9473689, 9571041]
- TP53 (Cellular tumor antigen p53) represses transcription of FOS [ExTRI, FANTOM4, GEREDB, KEGG, NTNU.Curated, RegNetwork, TRED, DoRothEA confidence A; PMID 10082525, 10214938, 10529369, 12173040, 1508692, 17174366, 1946467, 8604347, 8649776, 8668332]
- ELK4 (ETS domain-containing protein Elk-4) induces transcription of FOS [ENCODE-proximal, ExTRI, FANTOM4, GEREDB, KEGG, NTNU.Curated, ReMap, RegNetwork, TRED, TRRUST, DoRothEA confidence A; PMID 11846562, 20637912, 23063436, 8764983, 8986626, 9111305, 9130707, 9734357]
- STAT3 (Signal transducer and activator of transcription 3) induces transcription of FOS [ENCODE-proximal, ExTRI, FANTOM4, KEGG, NTNU.Curated, RegNetwork, TFactS, TRED, TRRUST, DoRothEA confidence A; PMID 11685114, 12600988, 12640143, 14737107, 15040450, 16293640, 17204573, 8071311]
- GTF2I (General transcription factor II-I) induces transcription of FOS [ExTRI, SIGNOR; PMID 10082538, 11313464, 11934902, 12082086, 16611241, 19097122, 9584171]
- STAT1 (Signal transducer and activator of transcription 1-alpha/beta) induces transcription of FOS [DoRothEA-A, ExTRI, FANTOM4, HTRI, HTRIdb, KEGG, ORegAnno, PAZAR, RegNetwork, TFactS, TRED, DoRothEA confidence A; PMID 12600988, 17558387, 7507205, 7510676, 8770944, 8830676, 8874187]
- YY1 (Transcriptional repressor protein YY1) represses transcription of FOS [ExTRI, FANTOM4, GEREDB, NTNU.Curated, Pavlidis2021, DoRothEA confidence D; PMID 10082538, 1508214, 7494244, 7565750, 7769693, 8276234, 8423791]
- ESR1 (Estrogen receptor) induces transcription of FOS [DoRothEA-A, ExTRI, HTRIdb, NTNU.Curated, PAZAR, RegNetwork, TRED, TRRUST, DoRothEA confidence A; PMID 10037443, 11726205, 18414489, 21813366, 8114761, 9528985]
- NR3C1 (Glucocorticoid receptor) represses transcription of FOS [ExTRI, GEREDB, NTNU.Curated; PMID 1314076, 16850320, 8036015, 8733011, 8890955, 9804760]
- CEBPB (CCAAT/enhancer-binding protein beta) induces transcription of FOS [ExTRI, FANTOM4, NTNU.Curated, RegNetwork, TRED, DoRothEA confidence A; PMID 10531366, 12773552, 15860545, 18180320, 21292824]
- ATF1 (Cyclic AMP-dependent transcription factor ATF-1) induces transcription of FOS [ExTRI, GEREDB, NTNU.Curated, RegNetwork, TRED, DoRothEA confidence D; PMID 15686494, 19581295, 7494244, 7769693]
- CREM (cAMP-responsive element modulator) represses transcription of FOS [ExTRI, FANTOM4, IntAct, TRRUST, DoRothEA confidence A; PMID 15322221, 17056544, 17185632, 21757709]
- EGR1 (Early growth response protein 1) induces transcription of FOS [ARACNe-GTEx, ExTRI, GOA, PAZAR, DoRothEA confidence D; PMID 22514307, 22903616, 8336701, 9813041]
- ELK3 (ETS domain-containing protein Elk-3) represses transcription of FOS [DoRothEA-A, ExTRI, FANTOM4, HTRI, HTRIdb, NTNU.Curated, RegNetwork, TRED, DoRothEA confidence A; PMID 15548518, 15684718, 23063436, 7958835]
- ETS1 (Protein C-ets-1) induces transcription of FOS [DoRothEA-A, KEGG, NTNU.Curated, PAZAR, RegNetwork, SIGNOR, TFactS, TRED, TRRD, DoRothEA confidence A; PMID 1722028, 8262053, 9349499]
- NKX3-1 (Homeobox protein Nkx-3.1) represses transcription of FOS [ExTRI, TRRUST, DoRothEA confidence D; PMID 12173040, 22179513, 9632751]
- PPARG (Peroxisome proliferator-activated receptor gamma) represses transcription of FOS [ExTRI, GEREDB, KEGG, NTNU.Curated; PMID 10678274, 18059282, 23657115]
- SP1 (Transcription factor Sp1) induces transcription of FOS [DoRothEA-A, ExTRI, FANTOM4, HTRI, HTRIdb, TFactS, TRRD, TRRUST, DoRothEA confidence A; PMID 10082538, 17626239, 9528985]
- AHR (Aryl hydrocarbon receptor) induces transcription of FOS [DoRothEA-A, GEREDB, HTRI, HTRIdb, TRRUST, DoRothEA confidence A; PMID 10478842, 14973392]
- CEBPA (CCAAT/enhancer-binding protein alpha) induces transcription of FOS [ExTRI, NTNU.Curated, PAZAR, DoRothEA confidence D; PMID 17254333, 8294101]
- CEBPG (CCAAT/enhancer-binding protein gamma) induces transcription of FOS [ExTRI, NTNU.Curated; PMID 10531366, 15860545]
- ESR2 (Estrogen receptor beta) represses transcription of FOS [GEREDB, RegNetwork, TRED, TRRUST, DoRothEA confidence A; PMID 10037443, 20155458]
- FOSB (Protein FosB) represses transcription of FOS [ARACNe-GTEx, ExTRI, KEGG, NTNU.Curated, DoRothEA confidence D; PMID 1648531, 1900040]
- HSF1 (Heat shock factor protein 1) induces transcription of FOS [ExTRI, NTNU.Curated; PMID 11026560, 9341107]
- MECOM (Histone-lysine N-methyltransferase MECOM) induces transcription of FOS [GEREDB, NTNU.Curated; PMID 15156182, 7929053]
- NFKB1 complex induces transcription of FOS [ExTRI, NTNU.Curated; PMID 15155743, 24386331]
- NFKB1+NFKB2 complex induces transcription of FOS [ExTRI, NTNU.Curated; PMID 15155743, 24386331]
- NFKB1+REL complex induces transcription of FOS [ExTRI, NTNU.Curated; PMID 15155743, 24386331]
- NFKB1+RELA complex induces transcription of FOS [ExTRI, NTNU.Curated; PMID 15155743, 24386331]
- NFKB1+RELB complex induces transcription of FOS [ExTRI, NTNU.Curated; PMID 15155743, 24386331]
- NFKB2 complex induces transcription of FOS [ExTRI, NTNU.Curated; PMID 15155743, 24386331]
- NFKB2+REL complex induces transcription of FOS [ExTRI, NTNU.Curated; PMID 15155743, 24386331]
- NFKB2+RELA complex induces transcription of FOS [ExTRI, NTNU.Curated; PMID 15155743, 24386331]
- NFKB2+RELB complex induces transcription of FOS [ExTRI, NTNU.Curated; PMID 15155743, 24386331]
- RB1 (Retinoblastoma-associated protein) represses transcription of FOS [TRRUST; PMID 1909121, 7680889]
- REL complex induces transcription of FOS [ExTRI, NTNU.Curated; PMID 15155743, 24386331]
- RELA complex induces transcription of FOS [ExTRI, NTNU.Curated; PMID 15155743, 24386331]
- RELA+RELB complex induces transcription of FOS [ExTRI, NTNU.Curated; PMID 15155743, 24386331]
- RELB complex induces transcription of FOS [ExTRI, NTNU.Curated; PMID 15155743, 24386331]
- REL+RELA complex induces transcription of FOS [ExTRI, NTNU.Curated; PMID 15155743, 24386331]
- REL+RELB complex induces transcription of FOS [ExTRI, NTNU.Curated; PMID 15155743, 24386331]
- RUNX1 (Runt-related transcription factor 1) induces transcription of FOS [ExTRI, NTNU.Curated, PAZAR, DoRothEA confidence D; PMID 10100620, 15156182]
- STAT5A (Signal transducer and activator of transcription 5A) induces transcription of FOS [ExTRI, NTNU.Curated; PMID 10512880, 9885561]
- STAT6 (Signal transducer and activator of transcription 6) induces transcription of FOS [FANTOM4, TRRUST, DoRothEA confidence A; PMID 11922943, 18342537]
- AIRE (Autoimmune regulator) induces transcription of FOS [ExTRI, NTNU.Curated; PMID 11026560]
- ARHGAP35 (Rho GTPase-activating protein 35) induces transcription of FOS [ExTRI, NTNU.Curated; PMID 10544264]
- ARNT (Aryl hydrocarbon receptor nuclear translocator) represses transcription of FOS [SIGNOR, TRRUST, DoRothEA confidence D; PMID 21544813]
- ATF6 (Cyclic AMP-dependent transcription factor ATF-6 alpha) induces transcription of FOS [ExTRI, NTNU.Curated; PMID 9271374]
- BRCA1 (Breast cancer type 1 susceptibility protein) induces transcription of FOS [TRRUST; PMID 11313879]
- DACH1 (Dachshund homolog 1) represses transcription of FOS [NTNU.Curated, TRRUST, DoRothEA confidence D; PMID 17182846]
- EGR4 (Early growth response protein 4) represses transcription of FOS [ExTRI, GEREDB, NTNU.Curated; PMID 9396630]
- HDAC1 (Histone deacetylase 1) represses transcription of FOS [KEGG, TRRUST; PMID 17056544]
- HMGN1 (Non-histone chromosomal protein HMG-14) regulates transcription of FOS [TRRUST; PMID 17938209]
- HOPX (Homeodomain-only protein) represses transcription of FOS [ExTRI, GEREDB, NTNU.Curated, TRRUST; PMID 19173292]
- HSF2 (Heat shock factor protein 2) induces transcription of FOS [ExTRI, NTNU.Curated, TRRUST, DoRothEA confidence D; PMID 17915561]
- ID1 (DNA-binding protein inhibitor ID-1) represses transcription of FOS [ExTRI, NTNU.Curated; PMID 10319327]
- MEF2C (Myocyte-specific enhancer factor 2C) induces transcription of FOS [NTNU.Curated; PMID 11846562]
- MIR9-1HG (Protein CROC-4) induces transcription of FOS [SIGNOR; PMID 10995546]
- MITF (Microphthalmia-associated transcription factor) induces transcription of FOS [ExTRI, PAZAR, TRRUST, DoRothEA confidence A; PMID 14737107]
- MYOD1 (Myoblast determination protein 1) represses transcription of FOS [ExTRI, NTNU.Curated; PMID 8386804]
- MYOG (Myogenin) represses transcription of FOS [ExTRI, NTNU.Curated; PMID 7698311]
- NCOA6 (Nuclear receptor coactivator 6) induces transcription of FOS [TRRUST; PMID 19329434]
- NF1 (Neurofibromin) induces transcription of FOS [TRRUST; PMID 9562250]
- NFATC3 (Nuclear factor of activated T-cells, cytoplasmic 3) induces transcription of FOS [NTNU.Curated; PMID 22446101]
- NFIC (Nuclear factor 1 C-type) induces transcription of FOS [ExTRI, NTNU.Curated, RegNetwork, TRED, DoRothEA confidence D; PMID 18374651]
- NFYB (Nuclear transcription factor Y subunit beta) induces transcription of FOS [TRRUST, DoRothEA confidence D; PMID 23595228]
- NFYC (Nuclear transcription factor Y subunit gamma) induces transcription of FOS [TRRUST, DoRothEA confidence D; PMID 23595228]
- NR1H3 (Oxysterols receptor LXR-alpha) induces transcription of FOS [NTNU.Curated; PMID 23657115]
- PHOX2B (Paired mesoderm homeobox protein 2B) induces transcription of FOS [ExTRI, NTNU.Curated; PMID 10395798]
- POU1F1 (Pituitary-specific positive transcription factor 1) induces transcription of FOS [ExTRI, NTNU.Curated; PMID 10319324]
- PRDM1 (PR domain zinc finger protein 1) represses transcription of FOS [ExTRI, NTNU.Curated; PMID 18725523]
- RBMX (RNA-binding motif protein, X chromosome) represses transcription of FOS [TRRUST; PMID 16707624]
- RELA (Transcription factor p65) induces transcription of FOS [ExTRI, NTNU.Curated; PMID 15155743]
- RLF (Zinc finger protein Rlf) induces transcription of FOS [ExTRI, NTNU.Curated; PMID 9362489]
- SMARCA4 (SWI/SNF-related matrix-associated actin-dependent regulator of chromatin subfamily A member 4) represses transcription of FOS [ENCODE-proximal, NTNU.Curated, TRRUST; PMID 10082538]
- SOX9 (Transcription factor SOX-9) represses transcription of FOS [Pavlidis2021; PMID 26525672]
- TBP (TATA-box-binding protein) induces transcription of FOS [ExTRI, NTNU.Curated, TRRUST, DoRothEA confidence D; PMID 15767669]
- TBPL1 (TATA box-binding protein-like 1) represses transcription of FOS [ExTRI, NTNU.Curated; PMID 15767669]
- TOX3 (TOX high mobility group box family member 3) induces transcription of FOS [ExTRI, NTNU.Curated; PMID 19196971]
- TWIST1 (Twist-related protein 1) induces transcription of FOS [IntAct, SIGNOR, TRRUST, DoRothEA confidence A; PMID 19051271]
- TWIST2 (Twist-related protein 2) induces transcription of FOS [SIGNOR, TRRUST, DoRothEA confidence D; PMID 19051271]
- YY2 (Transcription factor YY2) induces transcription of FOS [GOA, SIGNOR; PMID 15087442]
- ZBTB7A (Zinc finger and BTB domain-containing protein 7A) represses transcription of FOS [GEREDB, TRRUST, DoRothEA confidence D; PMID 17189472]
- ZSCAN26 (Zinc finger and SCAN domain-containing protein 26) represses transcription of FOS [ExTRI, NTNU.Curated; PMID 1569959]
- Transcription factors without a cited paper, each regulates transcription of FOS: ATF2 [IntAct, KEGG, RegNetwork, TRED, DoRothEA confidence A]; ETS2 [KEGG, RegNetwork, TRED, DoRothEA confidence A]; FLI1 [FANTOM4, RegNetwork, TRED, DoRothEA confidence A]; FOXL2, FOXM1 [TFe, DoRothEA confidence A]; GATA3 [KEGG, PAZAR, DoRothEA confidence D]; SPI1 [KEGG, PAZAR, DoRothEA confidence A]
- hsa-miR-139 targets the mRNA of FOS [miRTarBase; PMID 23001723, 27668889, 32641995, 34249000]
- hsa-miR-101-3p targets the mRNA of FOS [miR2Disease, miRTarBase, ncRDeathDB; PMID 19133651, 27073439, 25153722]
- hsa-miR-221 targets the mRNA of FOS [miRTarBase, miRecords; PMID 20299489, 23400877, 32188026]
- hsa-miR-222-3p targets the mRNA of FOS [miRTarBase, miRecords; PMID 20299489, 23400877]
- hsa-miR-490-5p targets the mRNA of FOS [miRTarBase; PMID 24220339, 26170849]
- hsa-miR-101* targets the mRNA of FOS [ncRDeathDB; PMID 25153722]
- hsa-miR-155-5p targets the mRNA of FOS [miRTarBase; PMID 27513856]
- hsa-miR-181a-5p targets the mRNA of FOS [miRTarBase; PMID 22956783]
- hsa-miR-181b-5p targets the mRNA of FOS [miRTarBase; PMID 23810250]
- hsa-miR-203a-3p targets the mRNA of FOS [miRTarBase; PMID 32454462]
- hsa-miR-29b targets the mRNA of FOS [miRTarBase; PMID 23254643]
- hsa-miR-7-5p targets the mRNA of FOS [miRTarBase; PMID 26261179]
- Small molecules without a cited paper, each acts on FOS: 36314 [CancerDrugsDB]
- MALAT1 acts on FOS [ncRDeathDB; PMID 25600645]
- Phosphorylation at Tyr10 by SRC [PhosphoSite]
- Phosphorylation at Tyr30 by SRC [PhosphoSite]
- Phosphorylation at Ser32 by MAPK7 [PhosphoSite, Sparser; PMID 17018293]
- Phosphorylation at Thr232 by MAPK3 [HPRD, KEA, NCI-PID, PhosphoSite, SIGNOR, phosphoELM; PMID 7816602, 12972619]; MAPK1 [HPRD, KEA, NCI-PID, PhosphoNetworks, PhosphoSite, SIGNOR, phosphoELM; PMID 7816602, 12972619]; MAPK7 [HPRD, PhosphoSite, Sparser, phosphoELM; PMID 17018293]
- Sumoylation at Lys265 by UBA2 [SIGNOR; PMID 16055711]; SAE1 [SIGNOR; PMID 16055711]; UBE2I [SIGNOR; PMID 16055711]
- Phosphorylation at Ser308 by IKBKB [PhosphoSite]
- Phosphorylation at Thr325 by MAPK3 [BEL-Large-Corpus, HPRD, KEA, NCI-PID, PhosphoNetworks, PhosphoSite, SIGNOR, dbPTM, phosphoELM; PMID 12134156, 12972619, 16055710]; MAPK1 [HPRD, KEA, NCI-PID, PhosphoNetworks, PhosphoSite, SIGNOR, dbPTM, phosphoELM; PMID 12972619, 12134156, 16055710]; MAP2K2 [KEA; PMID 12972619]
- Phosphorylation at Thr331 by MAPK3 [BEL-Large-Corpus, HPRD, KEA, NCI-PID, PhosphoNetworks, PhosphoSite, SIGNOR, dbPTM, phosphoELM; PMID 12134156, 12972619, 16055710]; MAPK1 [HPRD, KEA, NCI-PID, PhosphoNetworks, PhosphoSite, SIGNOR, dbPTM, phosphoELM; PMID 12972619, 12134156, 16055710]; MAP2K2 [KEA; PMID 12972619]
- Phosphorylation at Ser362 by RPS6KA3 [HPRD, KEA, PhosphoNetworks, PhosphoSite, REACH, phosphoELM; PMID 1545828, 15719069, 17570479, 8248197, 9920881, 23936765]; RPS6KA1 [HPRD, KEA, PhosphoSite, SIGNOR, phosphoELM; PMID 1545828, 18452278, 20068231, 8248197, 9920881]; PRKACA [HPRD, KEA, PhosphoSite, SIGNOR, phosphoELM; PMID 1545828, 18452278, 20068231, 8248197, 9920881]; RPS6KA2 [HPRD, KEA, PhosphoSite, phosphoELM; PMID 1545828, 8248197, 9920881, 11585927]; MAPK1 [SIGNOR, dbPTM; PMID 16055710, 7588633]; RPS6KA4 [HPRD, PhosphoSite, SIGNOR, phosphoELM; PMID 22187936, 8248197]; MAPK3 [SIGNOR; PMID 16055710]; RPS6KA5 [HPRD, PhosphoSite, phosphoELM]; RPS6KA6 [HPRD, PhosphoSite, phosphoELM]; RSKR [HPRD, PhosphoSite, phosphoELM]
- Phosphorylation at Ser374 by MAPK3 [HPRD, KEA, NCI-PID, PhosphoNetworks, PhosphoSite, SIGNOR, dbPTM, phosphoELM; PMID 18452278, 20068231, 8248197, 12134156, 12972619, 7588633]; MAPK1 [HPRD, KEA, NCI-PID, PhosphoNetworks, PhosphoSite, SIGNOR, dbPTM, phosphoELM; PMID 18452278, 20068231, 8248197, 12134156, 12972619, 7588633]; RPS6KA4 [SIGNOR; PMID 16055710]; RPS6KA1 [SIGNOR; PMID 16055710]; RPS6KA3 [KEA; PMID 12134156]; MAPK9 [HPRD, KEA, PhosphoSite, phosphoELM; PMID 17570479]; MAPK7 [HPRD, PhosphoSite, phosphoELM]; MAPK6 [HPRD, PhosphoSite, phosphoELM]; MAPK4 [HPRD, PhosphoSite, phosphoELM]; MAPK15 [HPRD, PhosphoSite, phosphoELM]; MAPK8 [HPRD, PhosphoSite, phosphoELM]; MAPK10 [HPRD, PhosphoSite, phosphoELM]; NLK [HPRD, PhosphoSite, phosphoELM]
- Binding partners, no direction known: ATF2 [HINT, HPRD, HuRI, IntAct, Lit-BM-17, SPIKE; PMID 1827203, 18641343, 20102225, 20195357, 33961781, 16511568, 1828107, 23661758, 32296183, 25609649, 26186194]; ATF4 [DIP, HINT, IntAct, Lit-BM-17, SPIKE; PMID 1827203, 20102225, 23661758, 25241761, 16189514]; ATF7 [HINT, HPRD, IntAct; PMID 20102225, 33961781, 15867431]; AZI2 [KEGG]; BATF [HPRD, SPIKE; PMID 8570175, 16189514]; BCL3 [HPRD, Lit-BM-17; PMID 10497212]; C7 [KEGG]; CALCR [KEGG]; CCL11 [KEGG]; CCL17 [KEGG]; CCL3L1 [KEGG]; CCL4L1 [KEGG]; CCL7 [KEGG]; CD274 [KEGG]; CEBPG [HPRD, SPIKE; PMID 7665092, 16189514]; CERS1 [KEGG]; CLGN [KEGG]; CREB3 [KEGG]; CREB5 [HINT, HuRI; PMID 33961781]; CREBBP [BioGRID, HINT, Lit-BM-17; PMID 10487758, 11782371, 16055710]; CSH1 [KEGG]; CTSO [KEGG]; CXCL1 [KEGG]; CXCL10 [KEGG]; DDIT3 [HINT, HPRD, IntAct, Lit-BM-17, SPIKE; PMID 10523647, 20102225, 29997244, 31467278, 37398436, 23661758, 32814053, 16189514]; DDIT3 [HINT, HPRD, IntAct, Lit-BM-17, SPIKE; PMID 10523647, 20102225, 29997244, 31467278, 37398436, 23661758, 32814053, 16189514]; DEFB4B [KEGG]; EP300 [BioGRID, HINT; PMID 19064921, 15286281, 21937452, 24069158]; ERCC8 [KEGG]; ETS2 [Cui2007, Wang]
- Binding partners, no direction known: FOS [HINT, HPRD, Lit-BM-17, NetPath; PMID 7816143, 9642216, 9681824, 23661758, 25609649, 11134330, 18048365]; GTF2F2 [HPRD, SPIKE; PMID 8628277, 16189514]; HNF1A [HPRD, NetPath, SPIKE, Wang; PMID 11134330]; HRK [KEGG]; IL12RB1 [KEGG]; ITGB3 [KEGG]; JUNB [HINT, HPRD, IntAct, Lit-BM-17, NetPath, SPIKE; PMID 16511568, 20102225, 20195357, 24029232, 26496610, 33961781, 10764760, 1406655, 15867431, 20211142, 23661758, 25609649, 26186194, 18048365, 16189514]; JUND [CancerCellMap, Cui2007, HINT, HPRD, IntAct, Lit-BM-17, NetPath, SPIKE, Wang; PMID 12193410, 20102225, 20195357, 24029232, 26496610, 33961781, 15867431, 11431474, 25609649, 26186194]; KDM2A [SPIKE; PMID 20936779]; LCN2 [KEGG]; MAF [BioGRID, HPRD, Lit-BM-17; PMID 21163924, 8108109, 23661758]; MAPK4 [KEGG]; MIF [KEGG]; MITF [HPRD, SPIKE; PMID 9918847, 16189514]; MUC5B [KEGG]; NCOR2 [HINT, HPRD, Lit-BM-17; PMID 10777532, 20195357]; NFATC3 [HPRD, Wang; PMID 9121455]; OSGEPL1 [KEGG]; PIN1 [HINT, HuRI; PMID 16123044]; RB1 [HPRD, SPIKE; PMID 8475068, 16189514]; RUNX1 [HINT, HPRD; PMID 11274169, 11641401]; RUNX2 [HINT, HPRD, KEGG, Lit-BM-17; PMID 11274169, 11641401]; S100A14 [KEGG]; S100A8 [KEGG]; S100A9 [KEGG]; SCYL1 [KEGG]; SELE [KEGG]; SLC31A1 [KEGG]; SMAD3 [HPRD, Lit-BM-17, NetPath, SPIKE, Wang; PMID 9732876, 21829441]; SMARCD1 [HPRD, SPIKE; PMID 11053448, 16189514]
- Binding partners, no direction known: SMC3 [KEGG]; STAT1 [HPRD, InnateDB, Lit-BM-17; PMID 12788789, 25241761]; STAT3 [NetPath, SPIKE, Wang; PMID 11356008]; SUMO1 [HINT, HPRD; PMID 16055710, 16236267]; TBP [DIP, HINT, HPRD, SPIKE; PMID 7685215, 8065335, 16713569]; TBX21 [KEGG]; TSC22D3 [HPRD, SPIKE; PMID 11397794, 16189514]; UGGT1 [KEGG]; XBP1 [HPRD, SPIKE; PMID 1903538, 16189514]

Intercellular roles and location: intracellular
SIGNOR pathways: EGFR Signaling
NetPath pathways: Alpha6 Beta4 Integrin; B cell receptor (BCR); Corticotropin-releasing hormone (CRH); Epidermal growth factor receptor (EGFR); Interleukin-6 (IL-6); Leptin; Oncostatin-M (OSM); Prolactin; Receptor activator of nuclear factor kappa-B ligand (RANKL); T Cell Receptor (TCR); Transforming growth factor beta (TGF-beta) receptor; Tumor necrosis factor (TNF) alpha
SignaLink pathways: Receptor tyrosine kinase; T-cell receptor